MetaCyc pathway: dTDP-β-L-digitoxose biosynthesis

8 reactions in ModelSEED biochemistry, ordered through shared intermediates.

1. rxn01675 | dTTP:alpha-D-glucose-1-phosphate thymidylyltransferase | H+ + Glucose-1-phosphate + TTP <=> PPi + dTDPglucose | EC 2.7.7.24; dG'0 0.2 +/- 0.0 kcal/mol (openTECR)
2. rxn01997 | dTDPglucose 4,6-hydro-lyase | dTDPglucose => H2O + dTDP-4-oxo-6-deoxy-D-glucose | EC 4.2.1.46; dG'0 -9.4 +/- 0.8 kcal/mol (eQuilibrator)
3. rxn04290 | R06428 | dTDP-4-oxo-6-deoxy-D-glucose => H2O + dTDP 1-ester with (6R)-5,6-dihydro-4-hydroxy-6-methyl-5-oxo-2H-pyran | EC 4.2.1.-
4. rxn23266 | RXN-12943.c | dTDP 1-ester with (6R)-5,6-dihydro-4-hydroxy-6-methyl-5-oxo-2H-pyran <=> dTDP-3,4-dioxo-2,6-dideoxy-D-glucose | dG'0 0.0 +/- 0.0 kcal/mol (eQuilibrator)
5. rxn39505 | dTDP-4-oxo-2,6-dideoxy-D-glucose:NADP+ 3-oxidoreductase | NADPH + H+ + dTDP-3,4-dioxo-2,6-dideoxy-D-glucose <=> NADP + dTDP-4-oxo-2,6-dideoxy-alpha-D-glucose | EC 1.1.1.384; dG'0 -2.2 +/- 0.4 kcal/mol (eQuilibrator)
6. rxn46733 | unnamed reaction | dTDP-4-oxo-2,6-dideoxy-alpha-D-glucose <=> dTDP-4-dehydro-2,6-dideoxy-alpha-L-glucose | dG'0 0.0 +/- 0.0 kcal/mol (eQuilibrator)
7. rxn40673 | unnamed reaction | NADP + dTDP-beta-L-digitoxose <=> NADPH + H+ + dTDP-4-dehydro-2,6-dideoxy-alpha-L-glucose | dG'0 2.2 +/- 0.4 kcal/mol (eQuilibrator)
8. rxn22298 | NDP-2,6-dideoxy-4-hexulose 5-epimerase | NDP-26-dideoxy-D-threo-4-hexulose <=> NDP-26-dideoxy-L-erythro-4-hexulose | EC 5.3.1.-

Classes: dTDP-sugar Biosynthesis; Sugar Nucleotide Biosynthesis; Sugar Biosynthesis; Carbohydrate Biosynthesis

Contains: dTDP-L-rhamnose biosynthesis